MNXR158289: Palmitoyl Coenzyme A Hydrolase

Reaction: linoelaidic acid (MNXM1108070) + CoA (MNXM727276) = (9Z,12Z)-octadecadienoyl-CoA (MNXM735506) + H2O (WATER)
Mass and charge balanced.
Compounds:
- linoelaidic acid (MNXM1108070; chebi:75108), C18H32O2, charge 0, SMILES CCCCC/C=C/C/C=C/CCCCCCCC(=O)O
- CoA (MNXM727276; chebi:57287), C21H32N7O16P3S, charge -4, SMILES CC(C)(COP(=O)([O-])OP(=O)([O-])OC[C@H]1O[C@@H](N2C=NC3=C2N=CN=C3N)[C@H](O)[C@@H]1OP(=O)([O-])[O-])[C@@H](O)C(=O)NCCC(=O)NCCS
- (9Z,12Z)-octadecadienoyl-CoA (MNXM735506; chebi:57383), C39H62N7O17P3S, charge -4, SMILES CCCCC/C=C\C/C=C\CCCCCCCC(=O)SCCNC(=O)CCNC(=O)[C@H](O)C(C)(C)COP(=O)([O-])OP(=O)([O-])OC[C@H]1O[C@@H](N2C=NC3=C2N=CN=C3N)[C@H](O)[C@@H]1OP(=O)([O-])[O-]
- H2O (WATER; mnx:WATER), H2O, charge 0, SMILES [H]O[H]

The same reaction in each source database:
- BiGG HMR_0276 (Palmitoyl Coenzyme A Hydrolase): Coenzyme A + H+ + Linoelaidic acid (all trans C18:2) = H2O H2O + Linoelaidyl coenzyme A
